Reaction: propanoyl-CoA:NAD+ oxidoreductase
KEGG reaction R10161

Equation:
Propanoyl-CoA + NAD+ <=> Propenoyl-CoA + NADH + H+

Compounds:
NAD+ (C00003, C21H28N7O14P2)
NADH (C00004, C21H29N7O14P2)
H+ (C00080, H)
Propanoyl-CoA (C00100, C24H40N7O17P3S)
Propenoyl-CoA (C00894, C24H38N7O17P3S)

Substrate-product pairs:
NAD+ / NADH (RC00001)
Propanoyl-CoA / Propenoyl-CoA (RC00095)

Pathways:
Propanoate metabolism (map00640)
Metabolic pathways (map01100)
Microbial metabolism in diverse environments (map01120)

Enzymes:
acrylyl-CoA reductase (NADH) (EC 1.3.1.95)

Orthologs:
acrylyl-CoA reductase (NADH) (acrC, K20143)

Cross-references:
RHEA: 34474
